Relations of Homo sapiens SLC5A11 in Recon X, through Pathway Commons
Pathway Commons derived these pairs by rule from the database's reactions. Any PMIDs belong to those reactions, and may not test the pair.

SLC5A11 catalyses a step that follows the step catalysed by ATP1A1 [PMID 1372904, 2430951, 2477373, 2559024, 2838329, 7537337 and 19 more]; ATP1A2 [PMID 1372904, 2430951, 2477373, 2559024, 2838329, 7537337 and 19 more]; ATP1A3 [PMID 1372904, 2430951, 2477373, 2559024, 2838329, 7537337 and 19 more]; ATP1A4 [PMID 1372904, 2430951, 2477373, 2559024, 2838329, 7537337 and 19 more]; ATP1B1 [PMID 1372904, 2430951, 2477373, 2559024, 2838329, 7537337 and 19 more]; ATP1B2 [PMID 1372904, 2430951, 2477373, 2559024, 2838329, 7537337 and 19 more]; ATP1B3 [PMID 1372904, 2430951, 2477373, 2559024, 2838329, 7537337 and 19 more]; ATP1B4 [PMID 1372904, 7537337, 7789985, 8833915, 9159180, 10456317 and 4 more]; CDIPT [PMID 1372904, 2425833, 7537337, 7789985, 12039040, 12133831 and 2 more]; CLTRN [PMID 1372904, 7537337, 7789985, 12039040, 12133831, 12748858 and 6 more]; IMPA1 [PMID 1372904, 1377913, 2906139, 7537337, 7789985, 9322233 and 4 more]; IMPA2 [PMID 1372904, 1377913, 2906139, 7537337, 7789985, 9322233 and 4 more]; PLD2 [PMID 1372904, 3135804, 7537337, 7789985, 12039040, 12133831 and 2 more]; RRM1 [PMID 1324004, 1372904, 2206910, 7537337, 7789985, 12039040 and 9 more]; RRM2 [PMID 1324004, 1372904, 2206910, 7537337, 7789985, 12039040 and 9 more]; RRM2B [PMID 1324004, 1372904, 2206910, 7537337, 7789985, 12039040 and 9 more]; SLC10A2 [PMID 1372904, 6469982, 7537337, 7592981, 7789985, 8132774 and 7 more]; SLC12A1 [PMID 1372904, 7537337, 7629105, 7789985, 8640224, 10617769 and 6 more]; SLC12A3 [PMID 1372904, 7537337, 7789985, 8528245, 8670281, 8812482 and 5 more]; SLC13A1 [PMID 1372904, 7537337, 7789985, 10811962, 11161786, 12039040 and 3 more]; SLC13A2 [PMID 1372904, 7537337, 7789985, 8946005, 8967342, 12039040 and 5 more]; SLC13A3 [PMID 1372904, 7537337, 7789985, 10099705, 10794676, 12039040 and 3 more]; SLC13A4 [PMID 1372904, 7537337, 7789985, 10535998, 12039040, 12133831 and 3 more]; SLC13A5 [PMID 1372904, 7537337, 7789985, 8946005, 8967342, 12039040 and 5 more]; SLC17A1 [PMID 1372904, 7537337, 7789985, 8815811, 12039040, 12133831 and 5 more].
SLC5A11 catalyses a step that follows the step catalysed by SLC17A2 [PMID 1372904, 7537337, 7789985, 8815811, 12039040, 12133831 and 5 more]; SLC17A3 [PMID 1372904, 7537337, 7789985, 8815811, 12039040, 12133831 and 5 more]; SLC17A4 [PMID 1372904, 7537337, 7789985, 8815811, 12039040, 12133831 and 5 more]; SLC1A1 [PMID 1372904, 7537337, 7789985, 12039040, 12133831, 12748858 and 2 more]; SLC1A2 [PMID 1372904, 7537337, 7789985, 12039040, 12133831, 12748858 and 2 more]; SLC1A4 [PMID 1372904, 7537337, 7789985, 11824937, 12039040, 12133831 and 4 more]; SLC1A5 [PMID 1372904, 7537337, 7789985, 12039040, 12133831, 12748858 and 2 more]; SLC1A6 [PMID 1372904, 7537337, 7789985, 12039040, 12133831, 12748858 and 2 more]; SLC1A7 [PMID 1372904, 7537337, 7789985, 12039040, 12133831, 12748858 and 2 more]; SLC20A1 [PMID 1372904, 7537337, 7789985, 8815811, 12039040, 12133831 and 5 more]; SLC22A5 [PMID 1372904, 7537337, 7789985, 10747860, 10891391, 10930503 and 8 more]; SLC23A1 [PMID 1372904, 7537337, 7789985, 10471399, 10556483, 10556521 and 9 more]; SLC24A2 [PMID 1372904, 7537337, 7789985, 9478004, 10484410, 10662833 and 7 more]; SLC24A3 [PMID 1372904, 7537337, 7789985, 9478004, 10484410, 10662833 and 7 more]; SLC25A20 [PMID 1372904, 7537337, 7789985, 10823827, 12039040, 12133831 and 2 more]; SLC27A2 [PMID 1372904, 7537337, 7789985, 10479480, 12039040, 12133831 and 4 more]; SLC27A3 [PMID 1372904, 7537337, 7789985, 9878842, 12039040, 12133831 and 4 more]; SLC27A4 [PMID 1372904, 7537337, 7789985, 9878842, 12039040, 12133831 and 4 more]; SLC27A5 [PMID 1372904, 7537337, 7789985, 10479480, 12039040, 12133831 and 4 more]; SLC28A2 [PMID 1372904, 7537337, 7789985, 12039040, 12133831, 12748858 and 2 more]; SLC28A3 [PMID 1372904, 7537337, 7789985, 12039040, 12133831, 12748858 and 2 more]; SLC2A13 [PMID 1372904, 7537337, 7789985, 11500374, 12039040, 12133831 and 3 more]; SLC34A2 [PMID 1372904, 7537337, 7789985, 8815811, 12039040, 12133831 and 5 more]; SLC34A3 [PMID 1372904, 7537337, 7789985, 8815811, 12039040, 12133831 and 5 more]; SLC38A1 [PMID 1348489, 1372904, 1376926, 7534987, 7537337, 7789985 and 16 more].
SLC5A11 catalyses a step that follows the step catalysed by SLC38A2 [PMID 1348489, 1372904, 7534987, 7537337, 7789985, 8954799 and 14 more]; SLC38A3 [PMID 1372904, 7537337, 7789985, 10823827, 12039040, 12133831 and 4 more]; SLC38A4 [PMID 1348489, 1372904, 1376926, 7534987, 7537337, 7789985 and 16 more]; SLC38A5 [PMID 1372904, 7537337, 7789985, 10823827, 12039040, 12133831 and 4 more]; SLC3A1 [PMID 1372904, 7537337, 7789985, 12039040, 12133831, 12748858 and 2 more]; SLC3A2 [PMID 1348489, 1372904, 1376926, 7534987, 7537337, 7789985 and 16 more]; SLC4A10 [PMID 1372904, 7537337, 7789985, 12039040, 12133831, 12748858 and 2 more]; SLC4A7 [PMID 1372904, 7537337, 7789985, 8626564, 9235899, 9651366 and 15 more]; SLC4A8 [PMID 1372904, 7537337, 7789985, 12039040, 12133831, 12748858 and 2 more]; SLC5A1 [PMID 1372904, 2490366, 7537337, 7789985, 8063771, 8559252 and 12 more]; SLC5A10 [PMID 1372904, 1415574, 7537337, 7789985, 8282810, 11133510 and 5 more]; SLC5A12 [PMID 1372904, 1415574, 7537337, 7789985, 8282810, 11133510 and 5 more]; SLC5A2 [PMID 1372904, 1415574, 7537337, 7789985, 8282810, 11133510 and 5 more]; SLC5A3 [PMID 1372904, 1415574, 2490366, 7537337, 7789985, 8063771 and 14 more]; SLC5A5 [PMID 1372904, 2490366, 7537337, 7789985, 8063771, 8559252 and 10 more]; SLC5A7 [PMID 1372904, 7537337, 7789985, 11027560, 11068039, 12039040 and 4 more]; SLC5A9 [PMID 1372904, 1415574, 7537337, 7789985, 8282810, 11133510 and 6 more]; SLC6A1 [PMID 1372904, 7537337, 7789985, 12039040, 12133831, 12719981 and 2 more]; SLC6A11 [PMID 1372904, 7537337, 7789985, 12039040, 12133831, 12719981 and 2 more]; SLC6A12 [PMID 1372904, 7537337, 7789985, 12039040, 12133831, 12719981 and 2 more]; SLC6A13 [PMID 1372904, 7537337, 7789985, 12039040, 12133831, 12719981 and 2 more]; SLC6A14 [PMID 1348489, 1372904, 1376926, 7534987, 7537337, 7789985 and 19 more]; SLC6A2 [PMID 1372904, 7537337, 7789985, 12039040, 12133831, 12719981 and 2 more]; SLC6A20 [PMID 1372904, 7537337, 7789985, 12039040, 12133831, 12748858 and 6 more]; SLC6A3 [PMID 1372904, 7537337, 7789985, 12039040, 12133831, 12719981 and 2 more].
SLC5A11 catalyses a step that follows the step catalysed by SLC6A4 [PMID 1372904, 7537337, 7789985, 12039040, 12133831, 12719981 and 2 more]; SLC6A5 [PMID 1372904, 7537337, 7789985, 12039040, 12133831, 12719981 and 2 more]; SLC6A6 [PMID 1324004, 1372904, 2206910, 7537337, 7789985, 8010975 and 9 more]; SLC6A7 [PMID 1372904, 7537337, 7789985, 12039040, 12133831, 12719981 and 2 more]; SLC6A8 [PMID 1372904, 7537337, 7789985, 12039040, 12133831, 12719981 and 2 more]; SLC7A1 [PMID 1348489, 1372904, 1376926, 7534987, 7537337, 7789985 and 16 more]; SLC7A2 [PMID 1348489, 1372904, 1376926, 7534987, 7537337, 7789985 and 16 more]; SLC7A3 [PMID 1348489, 1372904, 1376926, 7534987, 7537337, 7789985 and 16 more]; SLC7A5 [PMID 1372904, 7537337, 7789985, 12039040, 12133831, 12748858 and 3 more]; SLC7A6 [PMID 1372904, 7537337, 7789985, 11546643, 12039040, 12133831 and 5 more]; SLC7A7 [PMID 1372904, 7537337, 7789985, 11546643, 12039040, 12133831 and 4 more]; SLC7A9 [PMID 1372904, 7537337, 7789985, 12039040, 12133831, 12748858 and 2 more]; SLC8A2 [PMID 1372904, 2484986, 7537337, 7789985, 12039040, 12133831 and 3 more]; SLC9A1 [PMID 1372904, 2536298, 2581505, 7537337, 7631746, 7759094 and 10 more]; SLC9A2 [PMID 1372904, 2536298, 2581505, 7537337, 7631746, 7759094 and 10 more]; SLC9A3 [PMID 1372904, 2536298, 2581505, 7537337, 7631746, 7759094 and 10 more]; SLC9A4 [PMID 1372904, 2536298, 2581505, 7537337, 7631746, 7759094 and 10 more]; SLC9A7 [PMID 1372904, 7537337, 7789985, 11279194, 12039040, 12133831 and 3 more]; SLC9A8 [PMID 1372904, 7537337, 7789985, 11279194, 12039040, 12133831 and 3 more].
SLC5A11 catalyses a step that precedes the step catalysed by ATP1A1 [PMID 1372904, 2430951, 2477373, 2559024, 2838329, 7537337 and 19 more]; ATP1A2 [PMID 1372904, 2430951, 2477373, 2559024, 2838329, 7537337 and 19 more]; ATP1A3 [PMID 1372904, 2430951, 2477373, 2559024, 2838329, 7537337 and 19 more]; ATP1A4 [PMID 1372904, 2430951, 2477373, 2559024, 2838329, 7537337 and 19 more]; ATP1B1 [PMID 1372904, 2430951, 2477373, 2559024, 2838329, 7537337 and 19 more]; ATP1B2 [PMID 1372904, 2430951, 2477373, 2559024, 2838329, 7537337 and 19 more]; ATP1B3 [PMID 1372904, 2430951, 2477373, 2559024, 2838329, 7537337 and 19 more]; ATP1B4 [PMID 1372904, 7537337, 7789985, 8833915, 9159180, 10456317 and 4 more]; CDIPT [PMID 1372904, 2425833, 7537337, 7789985, 8110188, 9407135 and 4 more]; CLTRN [PMID 1372904, 7537337, 7789985, 12039040, 12133831, 12748858 and 6 more]; FASN [PMID 1313850, 1372904, 1992775, 3085711, 7537337, 7789985 and 7 more]; MIOX [PMID 1372904, 7537337, 7789985, 12039040, 12133831, 12748858 and 2 more]; PLD2 [PMID 1372904, 3135804, 7537337, 7789985, 12039040, 12133831 and 2 more]; RRM1 [PMID 1324004, 1372904, 2206910, 7537337, 7789985, 12039040 and 9 more]; RRM2 [PMID 1324004, 1372904, 2206910, 7537337, 7789985, 12039040 and 9 more]; RRM2B [PMID 1324004, 1372904, 2206910, 7537337, 7789985, 12039040 and 9 more]; SLC10A2 [PMID 1372904, 6469982, 7537337, 7592981, 7789985, 8132774 and 7 more]; SLC12A1 [PMID 1372904, 7537337, 7629105, 7789985, 8640224, 10617769 and 6 more]; SLC12A3 [PMID 1372904, 7537337, 7789985, 8528245, 8670281, 8812482 and 5 more]; SLC13A1 [PMID 1372904, 7537337, 7789985, 10811962, 11161786, 12039040 and 3 more]; SLC13A2 [PMID 1372904, 7537337, 7789985, 8946005, 8967342, 12039040 and 5 more]; SLC13A3 [PMID 1372904, 7537337, 7789985, 10099705, 10794676, 12039040 and 3 more]; SLC13A4 [PMID 1372904, 7537337, 7789985, 10535998, 12039040, 12133831 and 3 more]; SLC13A5 [PMID 1372904, 7537337, 7789985, 8946005, 8967342, 12039040 and 5 more]; SLC17A1 [PMID 1372904, 7537337, 7789985, 8815811, 12039040, 12133831 and 5 more].
SLC5A11 catalyses a step that precedes the step catalysed by SLC17A2 [PMID 1372904, 7537337, 7789985, 8815811, 12039040, 12133831 and 5 more]; SLC17A3 [PMID 1372904, 7537337, 7789985, 8626564, 8815811, 12039040 and 8 more]; SLC17A4 [PMID 1372904, 7537337, 7789985, 8815811, 12039040, 12133831 and 5 more]; SLC1A1 [PMID 1372904, 7537337, 7789985, 12039040, 12133831, 12748858 and 2 more]; SLC1A2 [PMID 1372904, 7537337, 7789985, 12039040, 12133831, 12748858 and 2 more]; SLC1A4 [PMID 1372904, 7537337, 7789985, 11824937, 12039040, 12133831 and 4 more]; SLC1A5 [PMID 1372904, 7537337, 7789985, 12039040, 12133831, 12748858 and 2 more]; SLC1A6 [PMID 1372904, 7537337, 7789985, 12039040, 12133831, 12748858 and 2 more]; SLC1A7 [PMID 1372904, 7537337, 7789985, 12039040, 12133831, 12748858 and 2 more]; SLC20A1 [PMID 1372904, 7537337, 7789985, 8815811, 12039040, 12133831 and 5 more]; SLC22A5 [PMID 1372904, 7537337, 7789985, 10747860, 10891391, 10930503 and 8 more]; SLC23A1 [PMID 1372904, 7537337, 7789985, 10471399, 10556483, 10556521 and 9 more]; SLC24A2 [PMID 1372904, 7537337, 7789985, 9478004, 10484410, 10662833 and 7 more]; SLC24A3 [PMID 1372904, 7537337, 7789985, 9478004, 10484410, 10662833 and 7 more]; SLC25A20 [PMID 1372904, 7537337, 7789985, 10823827, 12039040, 12133831 and 2 more]; SLC27A2 [PMID 1372904, 7537337, 7789985, 10479480, 12039040, 12133831 and 4 more]; SLC27A3 [PMID 1372904, 7537337, 7789985, 9878842, 12039040, 12133831 and 4 more]; SLC27A4 [PMID 1372904, 7537337, 7789985, 9878842, 12039040, 12133831 and 4 more]; SLC27A5 [PMID 1372904, 7537337, 7789985, 10479480, 12039040, 12133831 and 4 more]; SLC28A2 [PMID 1372904, 7537337, 7789985, 12039040, 12133831, 12748858 and 2 more]; SLC28A3 [PMID 1372904, 7537337, 7789985, 12039040, 12133831, 12748858 and 2 more]; SLC2A13 [PMID 1372904, 7537337, 7789985, 11500374, 12039040, 12133831 and 3 more]; SLC34A2 [PMID 1372904, 7537337, 7789985, 8815811, 12039040, 12133831 and 5 more]; SLC34A3 [PMID 1372904, 7537337, 7789985, 8815811, 12039040, 12133831 and 5 more]; SLC38A1 [PMID 1348489, 1372904, 1376926, 7534987, 7537337, 7789985 and 16 more].
SLC5A11 catalyses a step that precedes the step catalysed by SLC38A2 [PMID 1348489, 1372904, 7534987, 7537337, 7789985, 8954799 and 14 more]; SLC38A3 [PMID 1372904, 7537337, 7789985, 10823827, 12039040, 12133831 and 4 more]; SLC38A4 [PMID 1348489, 1372904, 1376926, 7534987, 7537337, 7789985 and 16 more]; SLC38A5 [PMID 1372904, 7537337, 7789985, 10823827, 12039040, 12133831 and 4 more]; SLC3A1 [PMID 1372904, 7537337, 7789985, 12039040, 12133831, 12748858 and 2 more]; SLC3A2 [PMID 1348489, 1372904, 1376926, 7534987, 7537337, 7789985 and 16 more]; SLC4A10 [PMID 1372904, 7537337, 7789985, 12039040, 12133831, 12748858 and 2 more]; SLC4A7 [PMID 1372904, 7537337, 7789985, 8626564, 9235899, 9651366 and 15 more]; SLC4A8 [PMID 1372904, 7537337, 7789985, 12039040, 12133831, 12748858 and 2 more]; SLC5A1 [PMID 1372904, 2490366, 7537337, 7789985, 8063771, 8559252 and 12 more]; SLC5A10 [PMID 1372904, 1415574, 7537337, 7789985, 8282810, 11133510 and 5 more]; SLC5A12 [PMID 1372904, 1415574, 7537337, 7789985, 8282810, 11133510 and 5 more]; SLC5A2 [PMID 1372904, 1415574, 7537337, 7789985, 8282810, 11133510 and 5 more]; SLC5A3 [PMID 1372904, 1415574, 2490366, 7537337, 7789985, 8063771 and 14 more]; SLC5A5 [PMID 1372904, 2490366, 7537337, 7789985, 8063771, 8559252 and 10 more]; SLC5A7 [PMID 1372904, 7537337, 7789985, 11027560, 11068039, 12039040 and 4 more]; SLC5A9 [PMID 1372904, 1415574, 7537337, 7789985, 8282810, 11133510 and 6 more]; SLC6A1 [PMID 1372904, 7537337, 7789985, 12039040, 12133831, 12719981 and 2 more]; SLC6A11 [PMID 1372904, 7537337, 7789985, 12039040, 12133831, 12719981 and 2 more]; SLC6A12 [PMID 1372904, 7537337, 7789985, 12039040, 12133831, 12719981 and 2 more]; SLC6A13 [PMID 1372904, 7537337, 7789985, 12039040, 12133831, 12719981 and 2 more]; SLC6A14 [PMID 1348489, 1372904, 1376926, 7534987, 7537337, 7789985 and 19 more]; SLC6A2 [PMID 1372904, 7537337, 7789985, 12039040, 12133831, 12719981 and 2 more]; SLC6A20 [PMID 1372904, 7537337, 7789985, 12039040, 12133831, 12748858 and 6 more]; SLC6A3 [PMID 1372904, 7537337, 7789985, 12039040, 12133831, 12719981 and 2 more].
SLC5A11 catalyses a step that precedes the step catalysed by SLC6A4 [PMID 1372904, 7537337, 7789985, 12039040, 12133831, 12719981 and 2 more]; SLC6A5 [PMID 1372904, 7537337, 7789985, 12039040, 12133831, 12719981 and 2 more]; SLC6A6 [PMID 1324004, 1372904, 2206910, 7537337, 7789985, 8010975 and 9 more]; SLC6A7 [PMID 1372904, 7537337, 7789985, 12039040, 12133831, 12719981 and 2 more]; SLC6A8 [PMID 1372904, 7537337, 7789985, 12039040, 12133831, 12719981 and 2 more]; SLC7A1 [PMID 1348489, 1372904, 1376926, 7534987, 7537337, 7789985 and 16 more]; SLC7A2 [PMID 1348489, 1372904, 1376926, 7534987, 7537337, 7789985 and 16 more]; SLC7A3 [PMID 1348489, 1372904, 1376926, 7534987, 7537337, 7789985 and 16 more]; SLC7A5 [PMID 1372904, 7537337, 7789985, 12039040, 12133831, 12748858 and 3 more]; SLC7A6 [PMID 1372904, 7537337, 7789985, 11546643, 12039040, 12133831 and 5 more]; SLC7A7 [PMID 1372904, 7537337, 7789985, 11546643, 12039040, 12133831 and 4 more]; SLC7A9 [PMID 1372904, 7537337, 7789985, 12039040, 12133831, 12748858 and 2 more]; SLC8A2 [PMID 1372904, 2484986, 7537337, 7789985, 12039040, 12133831 and 3 more]; SLC9A1 [PMID 1372904, 2536298, 2581505, 7537337, 7631746, 7759094 and 10 more]; SLC9A2 [PMID 1372904, 2536298, 2581505, 7537337, 7631746, 7759094 and 10 more]; SLC9A3 [PMID 1372904, 2536298, 2581505, 7537337, 7631746, 7759094 and 10 more]; SLC9A4 [PMID 1372904, 2536298, 2581505, 7537337, 7631746, 7759094 and 10 more]; SLC9A7 [PMID 1372904, 7537337, 7789985, 8626564, 11279194, 11940519 and 6 more]; SLC9A8 [PMID 1372904, 7537337, 7789985, 8626564, 11279194, 12039040 and 5 more].
SLC5A11 controls transport of the chemical Sodium [PMID 1372904, 7537337, 7789985, 12039040, 12133831, 12748858 and 1 more]; myo-inositol [PMID 1372904, 7537337, 7789985, 8626564, 12039040, 12133831 and 3 more].